Text mining of the figure suggests these Homo sapiens genes: HIF1A, TF, YY1, ATF6

Caption: Putative mechanisms responsible for UPR activation by CD147 in human HCC cells. CD147 is induced during ERS in human HCC cells. By interacting with integrin α3β1, CD147 activates the FAK–Src signaling pathway, which promotes p-TFII-I nuclear translocation and the subsequent transcription of Bip via binding to the ERSE sites. By inhibiting ERS-induced cell apoptosis and decreasing chemosensitivity, this CD147-mediated signaling pathway may contribute to cell survival after ERS in human HCC cells
Paper: CD147 induces UPR to inhibit apoptosis and chemosensitivity by increasing the transcription of Bip in hepatocellular carcinoma. J Tang, et al. Cell Death Differ. 2012 Nov;19(11):1779-1790. PMC3469060, F6
Pathway figure: Putative mechanisms responsible for UPR activation by CD147 in human HCC cells
